Text mining of the figure suggests these Homo sapiens genes: ATM, ATR, ANTXR1, MMAB, SERPINA2, PRKDC, CHKB, CHEK1, CHEK2, TP53, TP63, TP73

Caption: ATM/Chk2/p53 pathway in GBM
Paper: Glioblastoma multiforme: insights into pathogenesis, key signaling pathways, and therapeutic strategies. Ashkan Pouyan, et al. Mol Cancer. 2025;24(NA). PMC11863469, F15
Pathway figure: Glioblastoma multiforme: insights into pathogenesis, key signaling pathways, and therapeutic strategies
